gibberellin inactivation II (methylation) (MetaCyc pathway; reactions matched in BKMS-react)

1. S-adenosyl-L-methionine + gibberellin A9 = S-adenosyl-L-homocysteine + methyl gibberellin A9
   enzyme: gibberellin A9 O-methyltransferase (EC 2.1.1.275) [Arabidopsis thaliana GAMT1]
   note: natural substrates
   ids: MetaCyc RXN-11358; BRENDA BR50621
2. S-adenosyl-L-methionine + gibberellin A4 = S-adenosyl-L-homocysteine + methyl gibberellin A4
   enzyme: gibberellin A4 carboxyl methyltransferase (EC 2.1.1.276) [Arabidopsis thaliana GAMT2]
   note: natural substrates
   ids: MetaCyc RXN-11359; BRENDA BR50622
3. S-adenosyl-L-methionine + gibberellin A20 = S-adenosyl-L-homocysteine + methyl gibberellin A20
   enzyme:  (EC 2.1.1); gibberellin A9 O-methyltransferase (EC 2.1.1.275) [Arabidopsis thaliana GAMT1]; gibberellin A4 carboxyl methyltransferase (EC 2.1.1.276) [Arabidopsis thaliana GAMT2]
   note: natural substrates
   ids: MetaCyc RXN-11360; BRENDA BS424057
4. S-adenosyl-L-methionine + gibberellin A34 = S-adenosyl-L-homocysteine + methyl gibberellin A34
   enzyme:  (EC 2.1.1); gibberellin A9 O-methyltransferase (EC 2.1.1.275) [Arabidopsis thaliana GAMT1]; gibberellin A4 carboxyl methyltransferase (EC 2.1.1.276) [Arabidopsis thaliana GAMT2]
   note: natural substrates
   ids: MetaCyc RXN-11384; BRENDA BS424058
Gene names in square brackets are Swiss-Prot proteins with that EC number.